MNXR154562: Alginate C5 mannuronate epimerase

Reaction: Beta 1 4 glycosidic 4 beta D mannuronic 1L guluronic acid (MNXM1094038) = Prealginate KT2440 beta 1 4 linked copolymers of beta D mannuronic acid 5 units (MNXM1094044)
Not balanced or not checked.
Compounds:
- Beta 1 4 glycosidic 4 beta D mannuronic 1L guluronic acid (MNXM1094038; biggM:prealg_MG_41)
- Prealginate KT2440 beta 1 4 linked copolymers of beta D mannuronic acid 5 units (MNXM1094044; biggM:prealginate__M)

The same reaction in each source database:
- BiGG ALGE1 (Alginate C5 mannuronate epimerase): Beta 1 4 glycosidic  4  beta D mannuronic  1L guluronic acid = Prealginate KT2440   beta 1 4  linked copolymers of  beta D mannuronic acid  5 units
